Candidate Homo sapiens genes, from OCR of the figure and alias matching: CTD, IFNAR1, IFNAR2, TYK2, MAVS, STAT2, STAT1, TBK1, IRF7, ISG15, IRF3, IRF9
Candidate Mus musculus genes, from OCR of the figure and alias matching: Ifna, Ifnar1, Ifnar2, Tyk2, Mavs, Stat2, Stat1, Tbk1, Irf7, Isg15, Irf3, Irf9

Caption: Cytosolic recognition of foreign nucleic acids and activation of interferon stimulated genes (ISGs). (A) Domain structure of the cytosolic RNA sensors RIG-I and MDA5, showing the CARD signaling domain, the DExD/H-box helicase domain, and the C terminal domain (CTD). LGP2 lacks the CARD signaling domain. (B) Schematic representation of the interferon response in mammals. RIG-I and MDA5 recognize non-self viral RNA signatures, including the presence of a 5’ triphosphate moiety on RNA (3P-RNA) or long dsRNA. Upon detection of foreign nucleic acids, the CARD domains transduce the signal to mitochondrial antiviral-signaling protein (MAVS) located at mitochondrial membranes, leading to the phosphorylation and activation interferon response factors (IRF) 3 and 7. Upon activation, IRF3 and IRF7 form homodimers and translocate to the nucleus, where they bind Interferon-Stimulated Response Elements (ISRE) to activate transcription of type I interferons (IFN-α and IFN-β). Type I IFNs translocate across the cell membrane, after which they signal in a paracrine or autocrine manner via the interferon-α/β receptor (consisting of two subunits, IFNAR1 and IFNAR2). This activates the JAK-STAT pathway, leading to phosphorylation of STAT transcription factors (signal transducer and activator of transcription). Phosphorylated STAT1 and STAT2 heterodimerize, and translocate to the nucleus to activate expression of broad range of ISGs.
Paper: Antiviral RNAi in Insects and Mammals: Parallels and Differences. Susan Schuster, et al. Viruses. 2019 May;11(5):448. PMC6563508, F5
Pathway figure: Cytosolic recognition of foreign nucleic acids and activation of interferon stimulated genes (ISGs)
